Typical pathway of miRNA formation
Natural Products Treat Colorectal Cancer by Regulating miRNA. Shuoxi Guo, et al. Pharmaceuticals (Basel). 2023 Aug;16(8). PMC10459054, F1

Typical pathway of miRNA formation. miRNA genes are transcribed in the nucleus primarily through the RNA polymerase complex (RNA Pol II) to form hairpin-structured long primary miRNA transcripts (pri-miRNAs). The 5′ pri-miRNA terminus has a guanosine cap, but the 3′ terminus is not always polyadenylated. dgCR8 and the Drosha protein microprocessing complexes direct the processing of pri-miRNAs, leading to the release of the 5′ and 3′ ends of the transcripts and subsequent conformational changes. The resulting precursor miRNAs (pre-miRNAs) are recognized through their 3′ free end and transported to the cytoplasm through the nuclear pore by the Exportin-5 and Ran-GTP complexes. In the cytoplasm, pre-miRNAs are bound by a complex of Dicer and TRBP proteins, and Dicer eliminates the transcript’s ring structure, forming a double complementary strand. The RISC degrades or inhibits miRNA formation; however, some miRNAs are still detected in the cells and bodily fluids of organisms, and their roles remain unclear

Possible Homo sapiens genes, matched automatically to the figure's text: DROSHA, DGCR8, RAN
